Reaction: hydrogenselenide (MNXM1368697) [side 1] = hydrogenselenide (MNXM1368697) [side 2]
Mass and charge balanced. Transport between compartments.
Compounds:
- hydrogenselenide (MNXM1368697; chebi:29317), HSe, charge -1, SMILES [H][Se-]

The same reaction in each source database:
- ModelSEED: Selenide [inside] = Selenide [outside]

Names: TR_met586_c_x; TR_met586_c_p

Source identifiers: ModelSEED rxn32137, ModelSEED rxn32145
MetaNetX MNXR180107
